Enolase (gene ENO, UniProt Q6AAB8, HMDBP13150); also called 2-phospho-D-glycerate hydro-lyase, 2-phosphoglycerate dehydratase

Organism: Cutibacterium acnes KPA171202
EC: 4.2.1.11
Specific function: Catalyzes the reversible conversion of 2-phosphoglycerate into phosphoenolpyruvate. It is essential for the degradation of carbohydrates via glycolysis.
Domains: Enolase_C (PF00113), Enolase_N (PF03952)

Pathways:
Biosynthesis of amino acids (map01230); Biosynthesis of secondary metabolites (map01110); Carbon metabolism (map01200); glycolysis; Glycolysis / Gluconeogenesis (map00010); Methane metabolism (map00680); Microbial metabolism in diverse environments (map01120); RNA degradation (map03018)

Gene Ontology:
Biological process: glycolysis
Cellular component: phosphopyruvate hydratase complex; extracellular region; cell surface
Molecular function: magnesium ion binding; phosphopyruvate hydratase activity

References:
PMID 15286373